B3gnt5 (MGI:MGI:2137302)
Organism: Mus musculus
Type: Gene Ontology causal activity model

Annotated activities:
- B3gnt5 acts causally upstream of or within sphingolipid biosynthetic process [author statement supported by traceable reference: PMID 11384981]